Organism: Saccharomyces cerevisiae S288C
EC: 4.4.1.5

Function:
Catalyzes the conversion of hemimercaptal, formed from methylglyoxal and glutathione, to S-lactoylglutathione.

Reactions catalysed:
Glutathione + Pyruvaldehyde <=> S-Lactoylglutathione

Enzyme or complex: lactoylglutathione lyase (GLO1, UniProt P50107)